Reaction: Unknown (MNXM1104963) + NADP(+) (MNXM5) = 20alpha-Isocorticosterone (MNXM166020) + NADPH (MNXM738702)
Not balanced or not checked.
Compounds:
- Unknown (MNXM1104963; sabiorkM:7)
- NADP(+) (MNXM5; chebi:58349), C21H25N7O17P3, charge -3, SMILES NC(=O)C1=CC=C[N+]([C@@H]2O[C@H](COP(=O)([O-])OP(=O)([O-])OC[C@H]3O[C@@H](N4C=NC5=C4N=CN=C5N)[C@H](OP(=O)([O-])[O-])[C@@H]3O)[C@@H](O)[C@H]2O)=C1
- 20alpha-Isocorticosterone (MNXM166020; sabiorkM:25360)
- NADPH (MNXM738702; chebi:57783), C21H26N7O17P3, charge -4, SMILES NC(=O)C1=CN([C@@H]2O[C@H](COP(=O)([O-])OP(=O)([O-])OC[C@H]3O[C@@H](N4C=NC5=C4N=CN=C5N)[C@H](OP(=O)([O-])[O-])[C@@H]3O)[C@@H](O)[C@H]2O)C=CC1

The same reaction in each source database:
- SABIO-RK: H+ + NADPH + 20alpha-Isocorticosterone = Unknown + NADP+

Names: aldose reductase
EC numbers: 1.1.1.21 (aldose reductase)
Source identifiers: SABIO-RK 10431
MetaNetX MNXR129711
